Regulator: ZNF174 (zinc finger protein 174)
Species: Homo sapiens
Database: CollecTRI2
Regulator class: DNA-binding transcription factor
Content: signed links from curated resources and from text mining of abstracts (ExTRI2); counts in brackets are statements of an increase or a decrease

Repressed targets (2):
- PDGFB (platelet derived growth factor subunit B): ExTRI2, NTNU Curated (0 up, 2 down); PMID 7673192
- TGFB1 (transforming growth factor beta 1): ExTRI2, NTNU Curated (0 up, 2 down); PMID 7673192
